SAMD5 (Homo sapiens): relations recorded in Comparative Toxicogenomics Database
Gene-to-gene relations here were derived automatically, often by joining two papers through a shared chemical. They need not mean that one gene acts on the other.

SAMD5 has its expression controlled by NOG [PMID 27188386]; TGFB1 [PMID 30165855]; TP53 [PMID 19363521].
SAMD5 is affected by 17beta-estradiol [PMID 20106945, 30165855]; 5-aza-2'-deoxycytidine [PMID 19363521]; Licochalcone B [PMID 33647349]; Resveratrol [PMID 26667767]; aflatoxin B1 [PMID 20106945, 22100608, 27153756, 30157460]; aflatoxin M1 [PMID 30928695]; all-trans-retinoic acid [PMID 21934132]; benzo[a]pyrene [PMID 20106945, 27901495]; benzo[e]pyrene [PMID 30157460]; bis(2-ethylhexyl) phthalate [PMID 31163220]; cyclosporin A [PMID 20106945]; dorsomorphin [PMID 27188386]; geldanamycin [PMID 26705709]; lipopolysaccharide [PMID 26667767]; methapyrilene [PMID 30157460]; methylarsonous acid [PMID 23487506]; nickel atom [PMID 24768652, 25583101]; phenylmercury acetate [PMID 26272509, 27188386]; rotenone [PMID 29955902]; silicon dioxide [PMID 23806026]; temozolomide [PMID 31758290]; triclosan [PMID 30510588]; valproic acid [PMID 23179753, 25979313, 28001369]; vorinostat [PMID 26272509, 27188386].